Regulon: Caur_3866 regulon
Species: Chloroflexus aggregans DSM 9485
Database: RegPrecise 3
Biological process: Beta-glucosides utilization
Effector: Beta-glucoside
Regulator family: LacI
Regulator locus tag: Cagg_0081
Regulog: Caur_3866 - Chloroflexia
Regulator type: Transcription factor
Regulation mode: repressor
Size: 14 genes in 1 operons
Method: comparative genomics reconstruction; positions are relative to the first gene's start codon

Regulated operons:
- COG3459-Caur_3857-Caur_3858-Caur_3859-Caur_3860-tolB-Caur_3862-Caur_3863-Caur_3864-COG5368-bglR-Caur_3867-GH35-bglX. Sites: AAAGTGAAACATTTCACCGA at -77 (score 4.9); TTTATGAAACGTTACACTCT at -3 (score 5.9); TTTGTGAAACGTTTCATCCA at 103 (score 6). Genes: COG3459 (Cagg_0091): Cellobiose phosphorylase; Caur_3857 (Cagg_0090): Putative sugar ABC transporter, solute-binding component; Caur_3858 (Cagg_0089): Putative sugar ABC transporter, solute-binding component; Caur_3859 (Cagg_0088): Putative sugar ABC transporter, inner membrane component; Caur_3860 (Cagg_0087): Putative sugar ABC transporter, inner membrane component; tolB (Cagg_0086): Hypothetical six-bladed beta-propeller, TolB-like protein; Caur_3862 (Cagg_0085): hypothetical protein; Caur_3863 (Cagg_0084): Putative sugar ABC transporter, inner membrane component; Caur_3864 (Cagg_0083): Putative sugar ABC transporter, inner membrane component; COG5368 (Cagg_0082): conserved hypothetical protein; bglR (Cagg_0081): Putative beta-glucoside utilization pathway transcriptional regulator, LacI family; Caur_3867 (Cagg_0080): conserved hypothetical protein; GH35 (Cagg_0079): glycoside hydrolase family 35; bglX (Cagg_0078): Beta-glucosidase-related glycosidase.
